# 2-Acyl-1-(1-alkenyl)-sn-glycero-3-phosphate
KEGG compound C15647

Properties:
* Formula: C6H9O7PR2

Reactions:
* 1-(1-Alkenyl)-sn-glycero-3-phosphate + Acyl-CoA <=> 2-Acyl-1-(1-alkenyl)-sn-glycero-3-phosphate + CoA (R07382, EC 2.3.1.-)
* 2-Acyl-1-(1-alkenyl)-sn-glycero-3-phosphate + H2O <=> 1-Alkenyl-2-acylglycerol + Orthophosphate (R07383, EC 3.1.3.-)
* O-1-Alk-1-enyl-2-acyl-sn-glycero-3-phosphoethanolamine + H2O <=> 2-Acyl-1-(1-alkenyl)-sn-glycero-3-phosphate + Ethanolamine (R07385, EC 3.1.4.4)

Pathways:
* Ether lipid metabolism (map00565)
* Metabolic pathways (map01100)

Classification:
* Lipids > GP  Glycerophospholipids > GP10 Glycerophosphates > GP1003 1-(1Z-alkenyl),2-acylglycerophosphates

Comment:
* Generic compound in reaction hierarchy

Cross-references:
* PubChem: 17396637
* ChEBI: 185429 73327
